Innate immune response analysis in COVID-19 and kawasaki disease reveals MIS-C predictors
Innate immune response analysis in COVID-19 and kawasaki disease reveals MIS-C predictors. Chin-An Yang, et al. J Formos Med Assoc. 2022 Mar;121(3):623-632. PMC8214167, F6

Model of potential impacts of KD associated genetic variants PELI1, ITPKC, FCGR2A, and genetic polymorphisms in STING and STAT3 on TLR/inflammasome/IFN dysregulation, which might lead to predisposition to COVID-19 related MIS-C. Components of SARS-CoV-2 and viral associated PAMPs/DAMPs are shown in green. The spike protein can activate TLR2/MyD88/NF-κB pathway, leading to the production of proinflammatory cytokines, and priming of the NLRP3 inflammasome. The single-strand viral RNA can stimulate TLR7/TLR8, and double-strand RNA produced during viral replication can stimulate TLR3 in the endosome, which activate IRF and NF-κB signaling. The M gene product (membrane protein) can stimulate TBK1/IRF3/IFNB1 pathway and TLR-related NF-κB signaling. STING can be activated by viral related host DNA damage via IFI16, or can be stimulated directly by product of RNA virus and cell fusion, leading to type I IFN production. PELI1 is a negative regulator of NF-κB, while STAT3 is a positive regulator of NF-κB. FcγRIIA mediates IgG-immune complex induced NF-κB signaling and priming of NLRP3 inflammasome activation. ITPKC regulates IP3-mediated calcium release and subsequent NLRP inflammasome activation.

Possible Homo sapiens genes, matched automatically to the figure's text: IFNAR1, STAT1, TNF, IFNAR2, STAT2, PELI1, TBK1, IRF7, IRAK1, TLR2, MYD88, IRAK4, IRF3, TLR3, IFI16, TLR7, TLR8, CASP1, STAT3, NLRP3, ITPKC
